Organism: Streptococcus pyogenes serotype M18 (strain MGAS8232)

Sub-pathway: D-tagatose 6-phosphate from D-galactose 6-phosphate
Step 1 of 1: Galactose-6-phosphate isomerase subunit LacA 1, gene lacA1 (spyM18_1717), UniProt Q8NZV6, EC 5.3.1.26
  aldehydo-D-galactose 6-phosphate = keto-D-tagatose 6-phosphate [RHEA:13033]
  Evidence for the pathway: by sequence model
Step 1 of 1: Galactose-6-phosphate isomerase subunit LacA 2, gene lacA2 (spyM18_1991), UniProt Q7CMS1, EC 5.3.1.26
  aldehydo-D-galactose 6-phosphate = keto-D-tagatose 6-phosphate [RHEA:13033]
  Evidence for the pathway: by sequence model
Step 1 of 1: Galactose-6-phosphate isomerase subunit LacB 1, gene lacB1 (spyM18_1716), UniProt Q8NZV7, EC 5.3.1.26
  aldehydo-D-galactose 6-phosphate = keto-D-tagatose 6-phosphate [RHEA:13033]
  Evidence for the pathway: by sequence model
Step 1 of 1: Galactose-6-phosphate isomerase subunit LacB 2, gene lacB2 (spyM18_1990), UniProt Q8NZD8, EC 5.3.1.26
  aldehydo-D-galactose 6-phosphate = keto-D-tagatose 6-phosphate [RHEA:13033]
  Evidence for the pathway: by sequence model

Pathway: D-galactose 6-phosphate degradation (carbohydrate metabolism) in Streptococcus pyogenes serotype M18 (strain MGAS8232).
